Reaction: 2 Fe(II)-[cytochrome b5] (MNXM1090125) + a dihydroceramide (MNXM1364528) + O2 (MNXM735438) = 2 Fe(III)-[cytochrome b5] (MNXM1090126) + a phytoceramide (MNXM742240) + H2O (WATER)
Not balanced or not checked.

The same reaction in each source database:
- Rhea: a dihydroceramide + 2 Fe(II)-[cytochrome b5] + O2 + 2 H(+) = a phytoceramide + 2 Fe(III)-[cytochrome b5] + H2O

Names: sphingolipid C4-monooxygenase
EC numbers: 1.14.18.5 (sphingolipid C4-monooxygenase)
Source identifiers: Rhea 55808
MetaNetX MNXR170581
